ITGB1 (integrin, beta 1 (fibronectin receptor, beta polypeptide, antigen CD29 includes MDF2, MSK12))
Signalling relations curated in SPIKE. Organism: Homo sapiens.

- Member of: Alpha 2 Beta 1 Integrin (complex); Integrin, alpha/beta1 (complex); Integrins, beta (family)
- Upstream: TLN1 activates (+) ITGB1 by physical interaction [Vicente-Manzanares 2009, PMID 19118212]
- Upstream: FOXM1 regulates (effect not stated) ITGB1 by transcription regulation [Wang 2001, PMID 11391529] [Kim 2005, PMID 15817462]
- Interacts with: CANX (IP) [PMID 16189514]; FHL2 (IP) [PMID 10906324, 16713569]; ICAM4 (IP) [PMID 16189514]; HSPG2 (IP) [PMID 16713569]; TGOLN2 (IP) [PMID 16189514]; ITGA4 (Y2H) [PMID 14681217, 17145710]; NME1 (IP) [PMID 16189514]; ITGA2 (Y2H) [PMID 14681217, 17145710]; GULP1 [PMID 12606711]; PDIA3 (IP) [PMID 17170699]; YWHAB (IP) [PMID 16189514]; EPS8 [PMID 12606711]; CD63 [PMID 16917503]; RAB21 (IP) [PMID 16754960]; ILK (IP) [PMID 16189514]; ITGB1BP1 (IP) [PMID 16189514]; TSPAN4 (IP) [PMID 16189514]; CD82 (IP) [PMID 16189514]; ITGA3 [PMID 14681455]; ITGAV [PMID 14681455]; FLNA [PMID 15225631]; ITGA5 [PMID 14681455]; EMILIN1 [PMID 12456677]; PTK2 (IP) [PMID 16189514]; RAB5A (IP) [PMID 16754960]
- Interacts with: RGS12 [PMID 12606711]; ACTN4 (IP) [PMID 16713569]; ANKS1B [PMID 12606711]; TNS2 [PMID 12606711]; RABGAP1 [PMID 12606711]; CD46 (IP) [PMID 16189514]; ITGB1 [PMID 14681217]; ITGB1 [PMID 14681217]; SLC3A2 (IP) [PMID 16189514]; LGALS8 (IP) [PMID 16189514]; LGALS3BP (IP) [PMID 16189514]; RACK1 (IP) [PMID 16189514]; ITGA6 (IP) [PMID 2649503]